Relations of Homo sapiens FAXDC2 in Comparative Toxicogenomics Database, through Pathway Commons
Gene-to-gene relations here were derived automatically, often by joining two papers through a shared chemical. They need not mean that one gene acts on the other.

FAXDC2 has its expression controlled by INS [PMID 28628672]; NOG [PMID 27188386]; TGFB1 [PMID 30165855]; TP73.
FAXDC2 is affected by (-)-epigallocatechin 3-gallate [PMID 35701726]; 17beta-estradiol [PMID 21185374, 30165855]; 2,3,7,8-tetrachlorodibenzodioxine [PMID 22298810]; 3-isobutyl-1-methyl-7H-xanthine [PMID 28628672]; 5-aza-2'-deoxycytidine [PMID 23300844]; N(alpha)-methyl-L-tryptophan [PMID 31054353]; N-Nitrosopyrrolidine [PMID 32234424]; Selenium [PMID 19244175]; aflatoxin B1 [PMID 21641981, 22100608]; aristolochic acid A [PMID 33212167]; benzo[a]pyrene [PMID 27901495]; benzo[a]pyrene diol epoxide I [PMID 26238291]; bisphenol A [PMID 28628672, 29275510, 30248606]; cadmium atom [PMID 35301059]; carbamazepine [PMID 25979313]; cisplatin [PMID 23300844, 27392435]; copper(II) sulfate [PMID 19549813]; crocidolite asbestos [PMID 25351596]; cyclosporin A [PMID 20106945, 25562108, 27989131]; dexamethasone [PMID 28628672]; dorsomorphin [PMID 27188386]; doxorubicin [PMID 29803840]; ethanol [PMID 23378141]; folic acid [PMID 23378141]; hydrogen peroxide [PMID 20044591].
FAXDC2 is affected by indometacin [PMID 28628672]; lead(0) [PMID 28903495]; leflunomide [PMID 28988120]; menadione [PMID 20044591]; nickel atom [PMID 23195993, 24768652, 25583101]; paracetamol [PMID 22230336, 29067470, 33387578]; perfluorononanoic acid [PMID 32588087]; progesterone [PMID 18070364]; silicon dioxide [PMID 25351596, 25895662]; sirolimus [PMID 21245298]; sodium arsenite [PMID 29301061, 34032870]; sunitinib [PMID 31533062]; valproic acid [PMID 23179753, 24383497, 24935251, 25192806, 25979313, 26272509 and 3 more].